Curated chemical-gene interactions, Comparative Toxicogenomics Database (part 1 of 2)
Organism: Caenorhabditis elegans

The compound results in increased expression of mRNA:
- aak-1, aap-1, abf-1, abf-2, abhd-5.1, abhd-5.2, abt-1, abt-5, AC7.3, AC8.2, acdh-4, acdh-5, acdh-8, acl-13, acp-3, acs-10, acs-15, acs-18, acs-6, adss-1, AH6.3, aip-1, alg-3, alg-4, algn-7, allo-1, ant-1.3, apm-1, arrd-11, arrd-9, asp-15, B0205.10, B0207.1, B0207.11, B0207.7, B0207.9, B0218.5, B0218.7, B0222.5, B0244.9, B0261.5, B0261.6, B0273.1, B0280.11, B0334.10, B0361.11, B0379.2, B0379.7, B0391.10, B0393.4, B0403.3, B0416.2, B0416.7, B0432.11, B0496.1, B0496.2, B0507.7, B0507.8, B0507.9, B0511.11, B0524.2, B0524.4, B0524.5, B0554.5, baf-1, basl-1, basl-2, bath-37, BE10.1, best-10, best-11, best-12, best-25, bgnt-1.4, btb-2, C01A2.4, C01B4.7, C01B4.8, C01G10.1, C01G10.4, C01G12.3, C01G12.9, C01G5.4, C01G6.2, C02B10.6, C02F5.2, C02F5.5, C03B8.2, C03B8.3, C03C10.2, C03C11.1, C04B4.1, C04E6.4, C04E6.5, C04F12.6, C04F12.7, C04G2.5, C05C12.1, C05C12.5, C05E4.12, C06A1.3, C06A5.2, C06A8.6, C06B3.7, C06C6.6, C06C6.7, C06E4.3, C06E4.6, C06G4.4, C07E3.9, C07G1.6, C08B6.6, C08E8.4, C08F11.10, C08F11.14, C08F11.7, C08F8.6, C08G5.3, C09B9.2, spe-55, C09B9.7, C09D4.3, C09G1.3, C09G5.7, C09H10.9, C09H5.7, C10C6.3, C10G11.1, C10G11.8, C10H11.7, C12D8.9, C14A4.13, C14A4.8, C14A6.5, C14A6.6, C14A6.8, C14B1.3, C14C10.1, C14C11.1, C15A11.2, C15B12.8, C15C6.2, C15F1.5, C15H11.1, C15H11.10, C15H7.3, C15H7.4, C15H9.11, C16A11.4, C16A11.7 (PMID 24118919)
- C16C8.18, C16D2.1, C17B7.10, C17B7.4, C17C3.11, C17C3.9, C17D12.5, C17E4.1, C17F3.1, C17F3.3, C17H12.10, C17H12.12, C17H12.3, C17H12.5, C18A11.1, C18A3.7, C18B2.4, C18D11.6, C18E9.8, C18E9.9, C18G1.9, C18H2.3, C18H2.4, C18H2.5, C18H7.4, C18H7.7, C23G10.1, C23H4.6, C24A11.1, C24D10.2, C24H11.1, C25A6.1, C25A8.2, C25A8.5, C25D7.2, C25D7.5, C25E10.8, C25F9.5, C25G4.8, C25H3.1, C26B2.2, C26C6.6, C26D10.7, C26E6.1, C27B7.6, C27D6.3, C27D8.1, C27D8.2, C28C12.11, C28D4.4, C28D4.5, C28D4.7, C28D4.8, C28F5.1, C30A5.4, C31H1.1, C31H1.5, C32D5.4, C32E12.1, C32E8.4, C32F10.4, C33A12.3, C33C12.4, C33C12.7, C33D9.8, C33E10.1, C33F10.1, C33F10.11, C33F10.12, C33F10.8, C33H5.16, C34B2.3, C34B2.4, C34D4.2, C34D4.3, C34E10.9, C34F11.1, C34F11.2, C34F11.5, C34G6.3, C34H4.1, C35A5.3, C35A5.4, C35D10.3, C35E7.10, C35E7.9, C36H8.1, C38C10.3, C38C3.3, C38C6.5, C38D9.2, C40A11.8, C43E11.5, C43G2.3, C44B9.2, C45G9.4, C45G9.8, C45G9.9, C46A5.1, C46E10.1, C46H11.6, C47A4.3, C47E12.10, C47E12.11, C48B6.4, C48E7.7, C49C8.1, C49F5.5, C49G7.10, C49G7.13, C50E10.1, C50F4.10, C50F7.3, C50H2.7, C53A5.9, C53B4.2, C53D6.10, C54D10.4, C54G4.2, C54G4.3, C55A6.6, C55B7.10, C55C2.4, C55C3.4, C55C3.6, C56C10.6, cars-2, catp-4, ccch-5, cct-1, cct-2, cdc-25.4, cdh-5, cdr-4, cest-12, cest-27, cest-32, chil-14, chil-16, chil-18, cht-5, clc-10, clc-13, clc-19, clc-25, clc-33, clec-11, clec-117, clec-123, clec-142 (PMID 24118919)
- clec-143, clec-147, clec-151, clec-152, clec-153, clec-154, clec-155, clec-160, clec-175, clec-2, clec-236, clec-264, clec-3, clec-73, clec-79, clec-9, clp-3, clp-4, clp-8, cnnm-4, cnnm-5, col-121, col-35, col-96, comp-1, comt-3, cpb-2, cpn-4, cpt-3, crim-1, crmb-1, crn-2, crn-4, csa-1, csr-1, cul-6, cya-2, cyc-2.2, cylc-1, cyn-17, cyn-2, cyp-13A1, cyp-13A10, cyp-13A8, cyp-13B1, cyp-14A5, cyp-33C7, cyp-33C8, cyp-34A10, cyp-36A1, cyp-43A1, cysl-4, D1005.5, D1065.3, D1081.19, D1081.5, D2024.1, D2045.5, D2062.4, D2062.5, daf-37, daf-9, dct-9, ddn-1, decr-1.2, decr-1.3, dhhc-12, dhhc-13, dhhc-4, spe-21, dhs-8, dhsl-4, dlc-6, dod-20, droe-8, dsc-4, E03H12.5, E03H4.8, ech-1.1, ect-2, eff-1, efhd-1, egc-3, ekl-7, ent-3, evl-18, F01D4.3, F01D5.3, F01G10.5, F02C9.1, F02E11.4, F02E9.3, F07D3.3, F07E5.4, F07E5.8, F07E5.9, F07F6.1, F08D12.4, F08F8.6, F08G2.5, F09C12.8, F09C6.3, F09F7.5, F10C1.3, F10D11.4, F10E9.12, F10G2.7, F10G7.6, F11D11.3, F11D11.6, F11G11.4, F11G11.5, F13A7.1, F13A7.11, F13A7.7, F13C5.1, F13E9.5, F13H6.4, F13H8.12, F14D7.1, F14D7.8, F14F7.4, F14F9.3, F14F9.4, F14H12.3, F15D3.4, F15D4.5, F15H10.5, F15H9.1, F16B12.7, F16B4.2, F16G10.5, F16G10.9, F16H6.10, F16H6.9, F17A9.4, F17C11.6, F17E9.5, F18A1.1, F18C12.4, F18C5.10, F19B10.4, F19B2.5, F19C7.2, F19C7.4, F19H6.5, F20A1.8, F20B6.6, F20D6.1, F20D6.6 (PMID 24118919)
- F20H11.4, F21A3.4, F21C10.9, F21C3.6, F21D9.2, F21D9.3, F21F3.2, F21G4.5, F21H7.2, F21H7.5, F22B5.5, F22D3.4, F22D6.9, F22E5.13, F22E5.6, F22H10.1, F23B12.1, F23B2.7, F23C8.7, F23C8.8, F25A2.1, F25B3.4, F25B3.5, F25E5.5, F25F2.1, F25H5.7, F26A1.3, F26A1.4, F26A3.5, F26B1.5, F26D2.10, F26E4.5, F26F12.2, F26F2.5, F26F4.2, F27B3.6, F27C1.1, F27C1.3, F27E5.3, F28A10.4, F28A10.7, F28E10.4, F28E10.5, F28H1.5, F29B9.7, F29D10.1, F30A10.12, F31D4.8, F31E8.5, F32A5.4, F32B6.4, F32H2.7, F33D11.1, F33D11.2, F33D11.7, F33E2.4, F34D10.8, F35C11.2, F35C11.3, F35C5.1, F35D11.1, F35E12.2, F35E2.3, F35E2.5, F35E8.1, F35E8.10, F35F10.7, F35H8.4, F36A2.10, F36A2.11, F36A2.12, F36A2.3, F36A4.2, F36A4.3, F36A4.4, F36D1.4, F36D1.6, F36D3.4, F36D3.5, F36D3.8, F36D4.1, F36F12.7, F36G3.3, F36G9.13, F36G9.15, F36H12.14, F36H12.3, F36H12.4, F36H12.9, F36H1.3, F37A4.4, F37A4.5, F37A8.1, F37A8.2, F37H8.2, F38A5.6, F38A5.8, F38E1.3, F38H4.4, F38H4.5, F38H4.6, F39B2.3, F40B5.2, F40C5.2, F40E12.2, F40F9.3, F40G12.10, F40G12.7, F41B4.3, F41C3.1, F41D3.11, F41G3.5, F42A9.3, F42A9.7, F42C5.3, F42C5.5, F42E8.1, F42E8.2, F42H11.1, F43D2.3, F43G9.8, F44D12.6, F44D12.8, F44E5.4, F44F1.1, F44F4.10, F44F4.3, F44G3.7, F44G4.5, F46A8.6, F46A8.9, F46A9.2, F46B6.10, F46F5.1, F46F5.14, F47B3.1, F47B3.4, F47B3.7, F47B8.2, F47B8.3, F47B8.4, F47D12.7, F47G6.3, F48C1.9, F49C12.15, F49D11.7, F49E11.7, F49F1.12, F49H12.2, F52B11.5 (PMID 24118919)
- F52F12.8, F52H3.6, F53B2.5, F53B2.8, F53B6.4, F53B6.7, F53C11.1, F53C3.1, F54B11.5, F54B3.2, F54C1.8, F54D1.1, F54D11.3, F54E2.1, F54F12.1, F54F7.2, F54H12.5, F54H5.2, F54H5.3, F55A11.11, F55C5.2, F55D12.6, F56A11.6, F56B3.6, F56C3.4, F56D2.5, F56D5.3, F56F4.3, F56H1.3, F56H6.1, F56H6.2, F57B9.3, F57B9.8, F57F4.1, F57G4.1, F58A6.5, F58D2.2, F58D5.7, F58D5.8, F58E6.4, F58E6.5, F58E6.6, F58F12.3, F58F9.3, F58G1.3, F58G1.9, F59A1.15, F59A3.8, F59A6.2, F59A6.4, F59A7.2, F59A7.7, F59B1.10, F59H6.3, far-3, far-4, fat-7, fbxa-100, fbxa-106, fbxa-111, fbxa-115, fbxa-116, fbxa-125, fbxa-140, fbxa-144, fbxa-148, fbxa-150, fbxa-155, fbxa-16, fbxa-161, fbxa-162, fbxa-163, fbxa-166, fbxa-182, fbxa-183, fbxa-189, fbxa-191, fbxa-196, fbxa-197, fbxa-199, fbxa-202, fbxa-211, fbxa-217, fbxa-218, fbxa-223, fbxa-224, fbxa-26, fbxa-27, fbxa-29, fbxa-3, fbxa-30, fbxa-31, fbxa-35, fbxa-36, fbxa-37, fbxa-44, fbxa-47, fbxa-48, fbxa-49, fbxa-5, fbxa-61, fbxa-63, fbxa-75, fbxa-77, fbxa-79, fbxa-86, fbxa-90, fbxa-91, fbxa-98, fbxb-46, fbxb-50, fbxb-86, fbxb-97, fbxc-49, fbxc-54, fbxc-58, fbxc-6, fcmt-1, fer-1, fipr-24, fipr-26, fis-1, fis-2, fli-1, fpn-1.1, frk-1, gba-2, gcy-12, gcy-2, gem-4, gipc-1, gipc-2, glam-1, gld-1, gldi-10, gln-2, gln-4, gln-6, glrx-10, gpa-6, gpdh-1, gpx-2, gskl-1, gskl-2, gsp-3, gsp-4, gst-12, gst-14, gst-16, gst-2 (PMID 24118919)
- gst-21, gst-24, gst-30, gst-31, gst-33, gst-37, gst-39, gst-5, gst-6, gst-7, gst-8, gst-9, gsto-2, gyg-3, H01G02.1, H03G16.7, H05L14.1, H06I04.5, H06I04.6, H06O01.4, H08M01.1, H16D19.4, H20J04.1, H27M09.5, H32C10.1, H34I24.1, haf-2, haf-7, hasp-2, hdl-1, her-1, hic-1, his-70, hsd-3, hsp-16.1, hsp-16.20, hsp-16.21, hsp-16.41, hsp-16.48, hsp-17, htas-1, icl-1, ifas-2, ins-37, ipla-4, ipla-5, irg-1, irg-2, irg-5, irld-14, irld-18, irld-23, irld-3, irld-4, irld-57, irld-6, irld-7, irld-8, jmjd-1.1, K01A6.5, K01D12.15, K01D12.7, K01H12.4, K03B8.11, K03H1.12, K03H1.8, K03H1.9, K04A8.10, K04F1.9, K04G2.4, K04H4.5, K05F1.8, K05F1.9, K06A1.2, K06A4.6, K06A5.2, K06A5.3, K06B4.4, K06H7.8, K07A1.14, K07A12.5, K07A1.4, K07A1.5, K07A3.3, K07E12.2, K07F5.6, K07F5.8, K08A2.2, K08C9.2, K08E7.4, K08F4.5, K08H2.5, K09B11.5, K09C6.2, K09C6.7, K09D9.1, K09D9.11, K09E4.1, K09F6.10, K09F6.3, K09G1.2, K10C9.7, K10D6.3, K10G4.5, K10H10.6, K10H10.7, K11C4.1, K11D12.12, K11H12.8, K11H3.2, kca-1, kel-10, kin-14, kin-21, kin-24, kin-26, kin-31, kin-5, kin-6, klp-7, lec-7, lem-4, lido-16, lite-1, M01G12.7, M01G12.9, M02B1.4, M03A1.3, M03E7.3, M04C3.1, M04D8.5, M04G7.2, M05B5.1, M05B5.3, M05D6.1, nte-2, M117.4, M162.5, M162.7, M199.7, M28.4, M60.7, M70.1, M70.3, M7.7, M88.3, mak-2, marc-2, math-14, math-24 (PMID 24118919)
- math-30, math-32, math-46, math-48, mbf-1, mboa-4, melo-3, mex-1, moa-1, mog-7, mps-3, mpst-4, mpst-5, mpz-3, mpz-4, mpz-5, mpz-6, mrp-2, mrpl-9, msd-1, msd-4, msp-142, msp-36, msp-38, msp-50, msp-57, msp-63, msrp-1, msrp-2, msrp-5, mstr-2, nadk-1, nap-1, nape-1, nape-2, nep-13, nep-15, nep-19, nep-20, nep-25, nep-5, nep-6, nep-8, nep-9, nhr-102, nhr-106, nhr-11, nhr-115, nhr-142, nhr-154, nhr-155, nhr-18, nhr-183, nhr-203, nhr-213, nhr-214, nhr-220, nhr-226, nhr-231, nhr-237, nhr-264, nhr-8, nhr-84, nhr-98, nhx-5, nipi-3, nit-1, nkb-2, nlp-25, nlp-34, nlp-39, nmat-1, nspa-1, nspd-1, nspd-10, nspd-3, nspd-4, nspd-5, nspd-9, nsph-1.1, nsph-2, nsph-3.1, nsph-3.2, nsph-4.2, numr-1, oac-14, oac-25, oac-32, oac-50, oac-57, oac-58, oac-59, oac-7, oac-9, otpl-5, pals-17, pals-28, pals-29, pals-3, pals-32, pals-34, pals-7, parg-2, pck-3, pdcd-2, pdxk-1, pei-1, pei-2, perm-1, pfk-1.2, pgp-12, pgp-7, pgp-8, pgp-9, pgph-1, pgph-3, phy-3, phyh-1, plpp-1.1, pph-2, pqn-31, pqn-92, ptp-5.1, ptp-5.2, ptp-5.3, pugs-10, R01H2.2, R02F2.5, R03H10.6, R04B5.1, R04B5.11, R05D3.3, R05D7.2, R05H10.1, R06B10.1, R06B10.2, R07C3.13, R07E3.4, R07E5.15, R07E5.6, R08A2.1, R08A2.2, R08C7.5, R08C7.8, R08F11.4, R09E10.1, R09E10.6, R09E10.9, R102.10, R102.3 (PMID 24118919)
- R102.8, R10D12.10, R10E4.3, R10E4.7, R10E8.4, R10E8.8, R10E9.2, R10F2.6, R11E3.1, R12B2.3, R13A5.11, R148.4, R148.7, R155.3, R155.4, R160.3, rab-8, rcs-1, rgs-10, rif-1.2, riok-3, rmd-3, rmd-4, rnh-1.1, rnp-8, rop-1, rpl-42, rpn-3, rpt-3, rrf-2, rsks-1, scav-5, scl-17, scl-23, scl-27, scrm-5, scrm-7, scrm-8, scvp-1, sdz-11, sdz-12, sdz-3, sdz-35, sdz-8, set-12, sfxn-1.1, sfxn-1.2, sfxn-1.3, sid-2, skr-5, slc-17.5, smz-1, smz-2, snf-10, snf-4, snf-5, snf-7, sox-4, spc-2, spch-1, spch-2, spch-3, spe-11, spe-12, spe-17, spe-18, spe-19, spe-26, spe-27, spe-41, spe-43, spe-45, spe-46, spe-47, spe-49, spe-54, spe-57, spe-58, spe-9, spi-2, spig-4, spig-6, spp-1, spp-12, spp-9, spsp-1, sptf-3, sqst-1, srab-11, sre-39, sri-16, sri-36, sri-38, sri-39, sri-70, sri-74, srlf-14, srlf-19, srlf-30, srlf-34, srlf-35, srlf-36, srp-10, srp-8, srp-9, srr-4, srsx-8, srt-72, sru-13, srx-78, srx-92, ssp-16, ssp-31, ssp-32, ssp-36, ssp-9, ssq-1, ssq-2, ssq-3, ssq-4, sss-1, sss-2, sst-20, stdh-2, sti-1, sto-3, str-112, str-119, str-174, str-175, str-227, str-38, sulp-6, swt-2, swt-7, sygl-1, syx-17, T01H10.4, T02C12.4, T02E1.6, T02E1.7, T02H6.4, T02H6.7, T02H6.8, T04B2.7, T05A7.6, T05A8.1, T05A8.2, T05C12.1, T05D4.5 (PMID 24118919)
- T05E11.7, T05E7.4, T05F1.5, T05F1.8, T05F1.9, T06C10.3, T06G6.8, T07E3.4, T08B6.4, T08B6.9, T08D2.5, T08E11.1, T08E11.8, T08G11.2, T08G3.4, T08G3.7, T08H10.3, T09A12.1, T09F5.10, T10B5.2, T10E9.4, T11B7.2, T11G6.7, T12A2.3, T12B3.2, T12F5.2, T13A10.1, T13F2.9, T14G10.8, T14G8.4, T15B12.2, T15B7.14, T15H9.4, T15H9.5, T16A1.2, T16A9.5, T16G12.3, T16G12.7, T16G1.6, T19D12.3, T19D12.4, T19D12.5, T20F5.5, T20H9.6, T21C12.4, T21E12.5, T21E3.2, T21G5.1, T22A3.6, T22B3.3, T22B7.7, T22C1.8, T22C1.9, T22D1.8, T23B3.2, T23B3.5, T23B3.6, T23F11.2, dbd-10, T23F6.3, T23G11.1, T24A6.7, T25B9.4, T25B9.6, T25G3.3, T26F2.2, T27A3.5, T27E7.1, T27E7.9, T27F6.1, T28A11.20, T28A11.5, T28B8.4, T28C12.2, T28C6.5, T28F4.3, T28H10.2, T28H11.7, T28H11.8, tag-164, tag-234, tag-276, tag-344, tba-7, tbb-6, tbx-34, tbx-37, tpra-1, trf-2, trpl-5, try-12, try-16, try-5, try-6, try-7, tsp-18, tsp-19, tsp-4, tsp-5, ttbk-2.1, ttbk-2.2, ttbk-3, ttbk-4, ttbk-5, ttbk-8.1, ttbk-8.2, ttr-12, ttr-21, ttr-26, ttr-9, twk-37, twk-6, txt-1, tyr-5, ubc-24, ubxn-5, uggt-2, ugt-16, ugt-19, ugt-2, ugt-21, ugt-24, ugt-25, ugt-28, ugt-29, ugt-31, ugt-32, ugt-34, ugt-40, ugt-41, ugt-62, ugt-63, ugt-66, ugt-8, ugt-9, unc-33, W01B11.1, W01B6.4, W01B6.5, W01B6.6, W01B6.8, W01C8.1, W01D2.3, W02A2.4, W02A2.8, W02B12.12, W02F12.2, W03A5.1, W03B1.1, W03B1.9 (PMID 24118919)
- W03C9.1, W03C9.8, W03D8.10, W03D8.2, W03D8.3, W03F11.4, W03F9.3, W03G1.2, W03G9.5, W04E12.4, W04E12.5, W05G11.2, W06H8.2, W08E12.2, W08E3.4, W09C3.2, W09D6.4, W09G12.7, wago-10, warf-1, wht-3, wht-4, wht-5, wht-6, wht-8, wht-9, xpo-1, Y102A11A.9, Y105C5B.11, Y105C5B.15, Y105C5B.18, Y105C5B.20, Y105E8A.27, Y106G6A.4, Y106G6D.3, Y106G6E.1, Y106G6E.3, Y106G6G.1, Y106G6G.4, Y106G6H.13, Y110A2AL.1, Y110A2AL.2, Y111B2A.27, Y113G7A.12, Y113G7B.14, Y113G7C.1, Y116A8A.2, Y116A8C.1, Y116A8C.23, Y116A8C.24, Y116A8C.33, Y116A8C.38, Y116F11B.11, Y116F11B.14, Y116F11B.7, Y116F11B.8, Y119C1B.1, Y17D7B.2, Y17D7B.3, Y17G7B.19, Y18D10A.21, Y1A5A.1, Y22D7AR.12, Y22D7AR.2, Y22D7AR.7, Y24D9B.1, Y26D4A.12, Y27F2A.6, Y32B12A.4, Y32G9A.3, Y37D8A.5, Y37D8A.8, Y37E11AL.2, Y37E11AL.4, Y37E11B.9, Y37F4.5, Y37H2A.11, Y38C1AA.7, Y38E10A.17, Y38F1A.1, Y38F1A.7, Y38F2AR.10, Y38H6C.15, Y38H6C.9, Y38H8A.2, Y38H8A.4, Y39A1A.18, Y39A3A.3, Y39A3A.4, Y39B6A.18, Y39B6A.25, Y39B6A.27, Y39B6A.30, Y39B6A.31, Y39E4A.1, Y39E4B.11, Y39F10A.3, Y39F10C.1, Y39G10AR.16, Y39G8B.5, Y39G8C.2, Y40B10A.4, Y40B10B.1, Y40H4A.2, Y41C4A.18, Y41C4A.32, Y41C4A.7, Y41D4B.18, Y43C5A.4, Y43C5B.2, Y43C5B.3, Y43F8A.2, Y43F8B.13, Y43F8B.14, Y43F8B.9, Y43F8C.5, Y43F8C.9, Y44A6D.5, Y45F10B.2, Y45F10B.8, Y45F10C.1, Y45G5AM.3, Y46G5A.14, Y46G5A.22, Y46H3D.1, Y47D3A.13, Y47D3A.31, Y47D3A.5, Y47D9A.3, Y47D9A.5, Y47G6A.13, Y47G6A.26, Y47G6A.3, Y47H10A.5, Y47H9B.2, Y48B6A.5, Y48G1C.5, Y49E10.10, Y49F6B.8, Y4C6A.4, Y50E8A.10, Y50E8A.12, Y51A2B.4, Y51A2B.5, Y51A2B.6, Y51B9A.5, Y51B9A.7, Y51H4A.22, Y51H7C.1, Y51H7C.9 (PMID 24118919)
- Y52D5A.1, Y52D5A.2, Y53C10A.10, Y53C12A.6, Y53C12A.7, Y53F4A.2, Y53F4B.11, Y53F4B.19, Y53F4B.24, Y53G8B.3, Y53H1C.3, Y54E2A.4, Y54E2A.5, Y54E2A.9, Y54E5A.5, Y54F10BM.3, Y54G2A.13, Y54G2A.15, Y54G2A.24, Y55B1AR.3, Y55B1AR.4, Y57A10B.7, Y57G11A.2, Y57G11C.14, Y57G11C.20, Y57G11C.23, Y57G11C.48, Y57G11C.5, Y57G11C.7, Y57G7A.5, Y57G7A.6, Y58A7A.4, Y58A7A.5, Y59H11AM.4, Y5H2A.1, Y5H2B.3, Y60A3A.8, Y65B4A.7, Y66D12A.11, Y66D12A.3, Y67A10A.3, Y67A6A.1, Y67D8B.5, Y69A2AR.14, Y69A2AR.19, Y69A2AR.23, Y69A2AR.8, Y69E1A.1, Y69E1A.3, Y69E1A.4, Y69E1A.8, Y69F12A.1, Y69H2.3, Y6B3B.3, Y71F9AL.2, Y71G12A.4, Y71G12B.22, Y71G12B.27, Y71G12B.3, Y73F8A.12, Y73F8A.20, Y75B7B.1, Y75B7B.2, Y75B8A.23, Y75B8A.37, Y76B12C.4, Y7A5A.3, Y7A9C.1, Y80D3A.8, Y82E9BR.5, Y95B8A.4, Y9C9A.8, yars-1, ZC190.7, ZC190.8, ZC196.3, ZC21.8, ZC239.14, ZC317.6, ZC412.5, ZC412.9, ZC477.10, ZC477.2, ZC477.7, ZC513.3, ZC581.7, zif-1, ZK1010.5, ZK1025.3, ZK1053.2, ZK1053.6, ZK1055.6, ZK1055.7, ZK1128.3, ZK1225.4, ZK1225.5, ZK1248.5, ZK1251.3, ZK1290.5, ZK1307.3, ZK1307.4, ZK177.9, ZK262.2, ZK353.3, ZK353.4, ZK354.2, ZK354.3, ZK354.6, ZK354.7, ZK354.8, ZK354.9, ZK355.2, ZK418.2, ZK430.5, ZK484.7, ZK507.1, ZK507.3, ZK512.10, ZK512.8, ZK546.4, ZK546.7, ZK593.9, ZK596.2, ZK616.1, ZK616.8, ZK622.1, ZK637.12, ZK666.11, ZK666.2, ZK666.8, ZK673.6, ZK678.3, ZK686.5, ZK742.4, ZK84.2, ZK84.4, ZK84.5, ZK849.6, ZK856.5, ZK858.2, ZK858.8, ZK892.3, ZK896.4, ZK930.4, ZK930.7, ZK938.1, ZK945.6, ZK945.7, ZK945.8, ZK970.8 (PMID 24118919)
- ZK973.4, ztf-31 (PMID 24118919)
- arrd-2, bus-1, C08E3.1, C08E3.13, clc-11, cld-1, clec-17, dod-21, dpy-3, F26D11.2, fbxa-158, fmo-2, gst-35, hsp-16.11, lpr-1, lpr-3, lpr-4, lpr-5, lpr-6, lpr-7, oac-1, ptr-10, R07E3.6, T08G5.3, Y64H9A.2 (PMID 23872261)
- ced-3, ced-4, ced-9, cep-1, egl-1, hus-1 (PMID 33739826)
- gcs-1, gst-38, hsp-16.2, hsp-70 (PMID 21692103)
- gst-4, hsp-4 (PMID 20691719)

The compound results in decreased expression of mRNA:
- aat-3, aat-4, abu-5, acd-2, acdh-1, acp-6, acr-9, aff-1, afmd-1, agmo-1, agr-1, amt-4, anmt-2, apm-3, aptf-4, aqp-1, aqp-12, aqp-4, arrd-1, arrd-2, asp-11, asp-16, asp-8, atf-2, atz-1, B0035.13, B0228.6, B0281.5, B0284.3, B0303.11, B0334.13, B0393.5, B0395.3, B0410.3, B0545.4, B0554.1, bath-10, bath-31, bath-9, bcmo-2, best-5, bgnt-1.2, bgnt-1.3, bro-1, btb-10, btb-11, btb-8, bus-4, gtnt-2, C01G6.9, C02F12.5, C02G6.1, C03A3.1, C03C10.5, C03D6.1, C03F11.2, C03G6.6, C04C11.1, C05A9.2, gtnt-3, C05D12.4, C05D12.5, C05D9.3, C05E11.3, C05G5.5, C07D10.1, C07D10.5, C08F1.10, C08F11.12, C08F1.6, C09F12.2, C10A4.3, C10C5.5, C10F3.7, C11E4.7, C11H1.7, C12D12.1, C12D5.9, gtnt-4, C13A2.10, C13A2.11, C13A2.3, C13A2.4, gtnt-5, gtnt-6, C13A2.9, C14A11.2, C14A4.9, C15A11.7, C15C6.1, C17E4.2, C17E7.13, C17F4.3, C17H12.8, C18A11.3, C18A11.4, C18B2.2, C23H5.8, C24B9.3, C24H12.1, C24H12.7, C26B2.8, C26F1.1, C26G2.2, C27A7.8, C27B7.9, C27D9.2, C28D4.10, C29A12.6, C29F7.3, C29G2.3, C30F8.3, C30H6.5, C31B8.12, C31C9.7, C32B5.15, C32H11.11, C33B4.5, C33E10.8, C33G3.4, C33G8.13, C35A11.4, gtnt-14, C35E7.3, C35E7.5, C35E7.6, C38D9.8, C39B5.2, C40A11.2, C40A11.4, C40A11.6, C40A11.7, C40H1.2, C40H1.9, C41G11.1, C43F9.4, C44H9.7, C46A5.4, C46C2.2, C46C2.5, C47A4.5, C47D12.4, C47E12.13, C47E12.9, C47F8.7, C48B4.13, fdr-1, C50B6.7, C50F2.4, C50F4.8 (PMID 24118919)
- C52A10.3, C52D10.3, C52E4.7, C53B7.6, C53D6.8, dbd-7, C56E6.2, cah-4, cank-26, cat-4, cav-1, cbn-1, cdc-25.2, cdh-3, cdh-4, CDH6, cec-8, ced-11, ced-8, ceh-13, ceh-27, ceh-30, ceh-40, ceh-43, ceh-45, ceh-5, ceh-53, ceh-8, ceh-86, ces-1, ces-2, cest-10, cest-1.1, cest-13, cest-16, cest-2.1, cest-2.3, cest-6, cest-7, cfz-2, chhy-1, chil-23, chil-25, chil-8, cht-1, cht-4, cht-6, ckc-1, clc-1, clec-1, clec-101, clec-145, clec-169, clec-176, clec-187, clec-19, clec-196, clec-20, clec-204, clec-205, clec-220, clec-222, clec-223, clec-229, clec-234, clec-244, clec-266, clec-32, clec-4, clec-43, clec-49, clec-51, clec-53, clec-55, clec-58, clec-60, clec-61, clec-62, clec-78, clec-83, clec-85, clec-86, cln-3.1, cln-3.3, clp-6, cnd-1, col-101, col-102, col-104, col-109, col-116, col-123, col-124, col-143, col-158, col-163, col-164, col-172, col-174, col-179, col-181, col-183, col-184, col-185, col-19, col-2, col-33, col-43, col-44, col-48, col-50, col-51, col-52, col-56, col-58, col-68, col-69, col-72, col-74, col-8, col-84, col-89, col-95, col-97, cpg-19, cpg-20, cpg-23, cpn-2, cpr-6, cpr-9, cpt-4, ctsa-4.2, cut-1, cut-2, cut-3, cut-5, cutl-11, cutl-13, cutl-16, cutl-18, cutl-2, cutl-23, cutl-25, cutl-27, cutl-28, cyp-32B1, cyp-35A2, cyp-35A5, cyp-37B1, cysl-3 (PMID 24118919)
- D1086.3, D1086.5, D1086.6, D2005.6, D2092.8, D2096.6, daao-1, dct-17, dct-7, ddo-2, ddr-1, dex-1, dgk-3, dhp-1, dhp-2, dhs-15, dhs-7, dlhd-1, dmd-5, dod-22, dod-23, dod-3, dos-3, dot-1.4, dpy-14, dpy-17, dsh-1, dsl-1, dsl-2, dsl-3, dsl-6, dsl-7, E02H9.7, E04F6.15, ech-7, EEED8.12, EEED8.15, EEED8.2, efn-4, ehn-3, elf-1, elo-4, elo-6, end-1, epg-2, ets-7, eya-1, F01D5.1, F02D8.4, F07A11.5, F07A5.4, F07B10.4, F07C4.10, F07C4.11, F07C4.6, F07G11.1, gtnt-20, gtnt-21, F07G6.8, F07H5.13, F08D12.2, F08F3.4, F09C8.1, F09E10.6, F09F7.6, F10A3.11, F10C2.7, F10E7.1, F11A5.5, F11A5.9, F11C7.2, F11D5.5, F13B12.4, F13C5.2, F13E9.11, F14B4.1, F14F9.5, F14H12.6, F15B10.3, F15B9.8, F15E6.3, F15E6.4, F15H10.8, F16H6.3, F17A2.13, F17A9.5, F17B5.4, F17E9.2, F17H10.1, F18C5.5, dbd-6, F19F10.1, F20C5.7, F21C10.7, F21D5.9, F21D9.1, F21H7.3, F22B5.4, F22G12.3, F23A7.5, F23A7.6, F23D12.1, F23D12.4, F23F12.3, F25E5.8, F26D11.2, F26D2.13, F26D2.14, F26D2.15, F26F12.3, F26F12.4, F26G1.3, F28B4.4, F28G4.3, F28G4.4, F28H7.3, F30A10.2, F31D4.5, F31D5.6, F32D8.12, F32D8.3, F32D8.8, F32G8.2, F32H2.6, F33A8.7, F33C8.4, F33E2.5, F34D6.1, F35A5.5, F35D2.3, F35E2.2, F35E2.8, gtnt-25, F36G9.7, F36H1.11, F36H12.17, F36H5.18, F36H5.4, F37C12.10, F37C4.6, F38B6.6, F39D8.3, gtnt-28, F40A3.6, F40C5.1, F40G9.5, F40G9.6, F40G9.9, F41C6.4, F41D3.9 (PMID 24118919)
- F41E6.5, F41E7.9, F41G3.3, F42A10.6, F42A10.7, F43C11.3, F44B9.2, F44E5.3, F44F1.4, F44F1.6, F45E10.2, F45E1.1, F45E1.4, F46B3.1, F46E10.2, F46F5.15, F46G10.1, F47C12.8, F47E1.4, F47G4.4, F48D6.4, F49B2.3, F49C12.7, F49D11.6, F49F1.7, F52A8.3, F53A9.3, F53A9.8, F53B3.3, F53B3.5, F53F1.6, F53F4.4, F53F4.7, F53G2.1, F54C1.1, F54D5.4, F54E2.2, F54F11.1, F55B11.3, F55C12.6, F55C5.10, F55C5.6, F55C9.6, F55G1.1, F56D5.2, F57B1.6, F58E2.3, F58H1.5, F59A1.13, F59B2.8, F59B2.9, far-8, fbxa-103, fbxa-137, fbxa-139, fbxa-16, fbxa-220, fbxa-84, fbxa-96, fbxb-100, fbxb-101, fbxb-104, fbxb-105, fbxb-107, fbxb-108, fbxb-111, fbxb-114, fbxb-116, fbxb-117, fbxb-15, fbxb-17, fbxb-19, fbxb-20, fbxb-22, fbxb-3, fbxb-30, fbxb-32, fbxb-35, fbxb-37, fbxb-38, fbxb-41, fbxb-42, fbxb-43, fbxb-45, fbxb-46, fbxb-47, fbxb-48, fbxb-49, fbxb-57, fbxb-59, fbxb-61, fbxb-65, fbxb-66, fbxb-67, fbxb-74, fbxb-75, fbxb-77, fbxb-78, fbxb-82, fbxb-84, fbxb-88, fbxb-95, fbxb-96, fbxc-14, fbxc-15, fbxc-18, fbxc-24, fbxc-25, fbxc-26, fbxc-28, fbxc-31, fbxc-34, fbxc-39, fbxc-40, fbxc-51, fbxc-53, fipr-15, fkb-7, fkh-2, flh-3, flor-1, folt-2, fpn-1.2, gadr-1, gadr-2, gadr-3, gadr-4, gba-4, gcp-2.1, gcy-31, glam-4, glf-1, glna-2, glt-5, gmap-3, gogo-1, grd-16, grd-7, grd-8, grd-9, grl-1, grl-11, grl-13, grl-17, grl-18, grl-19, grl-20, grl-22, grl-23, grl-24 (PMID 24118919)
- grl-25, grl-29, grl-3, grl-9, gsnl-1, gst-19, gst-28, gst-42, gstk-1, H06A10.1, H32K16.2, ham-1, hbl-1, hch-1, hex-1, hex-5, hgo-1, hil-2, hil-3, hil-7, his-24, his-25, his-4, his-48, his-60, hlh-13, hlh-14, hlh-19, hlh-3, hlh-8, hmg-6, hnd-1, hpx-2, hrg-11.4, hsp-12.1, hsp-12.2, idhg-2, idpb-1, idpb-4, idpb-5, idpc-1, idpp-4, ifa-3, ifa-4, ifd-1, ifd-2, igcm-2, igcm-3, igcm-4, igdb-3, ilys-2, ilys-3, ilys-5, ilys-6, ins-2, ins-23, ins-34, ins-6, ins-7, insc-1, inx-2, inx-3, irg-6, jbts-14, jmjd-3.2, K01A2.3, K01A2.9, K01C8.2, K01D12.1, K01D12.10, K01D12.3, K01D12.8, K01D12.9, K02E10.4, K02E10.6, K02E11.5, K02E11.7, K02E11.9, K02E2.8, K02E7.1, K02E7.5, K03A11.1, K03H6.4, K04B12.2, K05C4.9, K06A4.7, K07C11.7, K07E3.2, K08D8.5, gtnt-35, gtnt-36, K08H2.4, K09C6.9, K09D9.9, K10D11.2, K11D12.7, K11H12.5, K12H6.7, kal-1, kap-1, kin-33, klf-2, klo-2, kmo-1, kola-1, kola-2, kri-1, kynu-1, lact-6, lam-2, lam-3, lbp-1, lbp-5, lect-2, lev-8, lgc-22, lgc-34, lgx-1, lhfp-4, lido-2, lim-7, lin-32, lipl-1, lipl-2, lipl-5, lips-16, lips-8, lmd-5, lys-10, lys-6, M02H5.8, M03B6.3, M04C9.3, M116.1, M153.3, M195.2, mab-20, mab-7, mam-1, mam-3, mam-5, math-34, math-37, mbug-1, mfsd-13.2, mig-1, mig-17, mls-2, mps-2, mpst-2 (PMID 24118919)

Compound: methylmercuric chloride (MeSH C004925)
